Candidate Homo sapiens genes, from OCR of the figure and alias matching: EGFR, MMP7, MUC1, MMP28, CDH1, WTAP, BCL6, CA4, GSK3B, APC, CTNNB1, WT1

Caption: WTAP regulates the differential expression of oncogenes and tumor suppressor genes at the non-posttranscriptional level. WTAP induces the expression of Muc1, which regulates EGFR activity in cholangiocarcinoma. Hsp90 forms a complex with WTAP and stabilizes its protein level to promote chemoresistance in AML. In DLBCL, Hsp90 also stabilizes the WTAP protein, which forms a complex with BCL6. In colorectal cancer, CA4 interacts with WTAP and promotes its degradation in a polyubiquitination-dependent manner so that WT1 is released from the WT1-WTAP complex, resulting in the induction of transducin β-like protein 1 (TBL1) and the degradation of β-catenin, which blocks the Wnt pathway. WTAP was found to facilitate the nuclear translocation of β-catenin and enhance the phosphorylation of GSK3b at Ser9, which induced chemoresistance to cisplatin in endometrial carcinoma by activating the Wnt/β-catenin pathway. Additionally, WTAP was found to regulate the expression of the EMT-related proteins E-cadherin and vimentin. Furthermore, WTAP is involved in the activation of the AKT and MAPK pathways. Overall, WTAP contributes to cell proliferation, apoptosis, invasion, metastasis, and chemo- or radioresistance in different cancers.
Paper: The RNA m6A writer WTAP in diseases: structure, roles, and mechanisms. Qibo Huang, et al. Cell Death Dis. 2022 Oct;13(10):852. PMC9546849, F6
Pathway figure: Other functions of WTAP in cancers
